# CPM
Organism: Homo sapiens
Modification: cleavage
Protein name: Carboxypeptidase M

Substrates and sites (the sources may list a subunit or partner of the modifying enzyme):
- EGF: Leu1022 [HPRD; PMID 7615511, 8796265]